Organism: Bacillus subtilis 168
Source: SubtiWiki

Genes in order:
1. rny (BSU_16960): RNase Y
2. ymdB (BSU_16970): phosphodiesterase

Operon: rny to ymdB operon
